Possible Homo sapiens genes, matched automatically to the figure's text: TNFSF14, NR4A3

Caption: Schematic of the whole metabolism pathway using the MapMan visualization platform. The red or blue squares indicate the up- or down-regulated genes involved in the whole metabolic pathways. (a) F2/F1; (b) F3/F1; (c) F4/F1.
Paper: Combination of Transcriptomic, Proteomic, and Metabolomic Analysis Reveals the Ripening Mechanism of Banana Pulp. Taotao Li, et al. Biomolecules. 2019 Oct;9(10):523. PMC6843284, Figure 6
Pathway figure: Schematic of the whole metabolism pathway using the MapMan visualization platform
